Regulon: T-box(Thr) regulon
Species: Streptococcus gordonii str. Challis substr. CH1
Database: RegPrecise 3
Biological process: Amino acid metabolism
Effector: Thr-tRNA
Regulator family: RF00230
Regulog: T-box(Thr) - Streptococcaceae
Regulator type: RNA regulatory element
Size: 2 genes in 1 operons
Method: comparative genomics reconstruction; positions are relative to the first gene's start codon

Regulated operons:
Operon SGO_0777-thrS
  Element: TGTTTCCTAGAGACA... at -300 (score 63.7)
  SGO_0777: hypothetical protein
  thrS (SGO_0778): Threonyl-tRNA synthetase (EC 6.1.1.3)
